Mast cell degranulation via MRGPRX2-mediated signaling via G-alpha-i (inhibitory) inhibiting adenylate cyclase) following activation by substance P (Human).
GO-CAM causal activity model. Organism: Homo sapiens.
Gene products: ADCY6, GNAI1, MRGPRX2, TAC1

Steps, upstream to downstream:
1. neuropeptide activity, enabled by TAC1 [PMID 34789875]
   occurs in: extracellular region [PMID 17655832]
   part of: positive regulation of mast cell degranulation [PMID 34789875]
   directly positively regulates (+) step 2 (MRGPRX2 mast cell secretagogue receptor activity) [PMID 34789875]
2. mast cell secretagogue receptor activity, enabled by MRGPRX2 [PMID 34789875]
   input: GNAI1 [PMID 34789875]
   occurs in: plasma membrane [PMID 34789875]
   part of: adenylate cyclase-inhibiting G protein-coupled receptor signaling pathway (part of mast cell degranulation) [PMID 34789875]
   directly positively regulates (+) step 3 (GNAI1 G protein activity) [PMID 37963465]
3. G protein activity, enabled by GNAI1 [PMID 33762731]
   occurs in: cytoplasmic side of plasma membrane [PMID 17635935]
   part of: adenylate cyclase-inhibiting G protein-coupled receptor signaling pathway (part of mast cell degranulation) [PMID 34239069]
   directly negatively regulates (-) step 4 (ADCY6 adenylate cyclase activity) [GO_REF:0000024]
4. adenylate cyclase activity, enabled by ADCY6 [PMID 17916776, PMID 23842570]
   output: 3',5'-cyclic AMP [PMID 17916776, PMID 23842570]
   part of: adenylate cyclase-inhibiting G protein-coupled receptor signaling pathway [GO_REF:0000024]